Pathway figure: Schematic representation of the steroidogenesis pathway
Paper: Analysis of Corticosterone and Testosterone Synthesis in Rat Salivary Gland Homogenates. Takahiro Ieko, et al. Front Endocrinol (Lausanne). 2019;10:479. PMC6650613, F1
Text mining of the figure suggests these Homo sapiens genes: CORT, CYP11B1, CYP17A1, EPGN

Caption: (A) Schematic representation of the steroidogenesis pathway. Steroidogenesis involves cytochrome P450 reactions and hydroxysteroid dehydrogenase reactions. (B) Schematic illustration of the steroid synthesis pathway in rat salivary glands. Pregnenolone sulfate (PGN-S) in the blood is taken up by the salivary glands and then converted to pregnenolone (PGN) by the enzyme sulfatase. De-conjugated PGN functions as a precursor for the local corticosterone (CORT) or testosterone (TS) synthesis pathways.
